Regulon: SO3277 regulon
Organism: Shewanella frigidimarina NCIMB 400
Source: RegPrecise 3
Regulator type: Transcription factor
Regulation mode: repressor
Size: 3 genes in 2 operons
Method: comparative genomics reconstruction; positions are relative to the first gene's start codon
Biological process: Multidrug resistance
Regulator family: TetR
Regulator locus tag: Sfri_1149
Regulog: SO3277 - Shewanellaceae

Regulated operons:
Operon SO3278-SO3279
  Sites: AATAGACTGGACAGTCTAGT at -165 (score 6.8); ACTAGACTACTGAGTCTAGT at -137 (score 5.5)
  SO3278 (Sfri_1148): RND family efflux transporter MFP subunit
  SO3279 (Sfri_1147): acriflavine/multidrug efflux protein, AcrB/AcrD/AcrF family
Operon SO3277
  Sites: ACTAGACTCAGTAGTCTAGT at -97 (score 5.5); ACTAGACTGTCCAGTCTATT at -69 (score 6.8)
  SO3277 (Sfri_1149): Transcriptional regulator, TetR family
